Transcription factor: MED15 (mediator complex subunit 15)
Species: Homo sapiens
Database: TRRUST v2
Content: regulatory links found by sentence-based text mining and checked by hand

Targets, direction not stated (1):
- NCF2 (neutrophil cytosolic factor 2): PMID 20025940
